# chromobox protein 1
KEGG ortholog K11585
Symbol: CBX1, HP1B, SWI6

Functional classification
  KEGG Orthology (KO) > Brite Hierarchies > Protein families: genetic information processing > Chromosome and associated proteins
  Chromosome and associated proteins > Eukaryotic type > Heterochromatin formation proteins > HP1 (heterochromatin protein 1)

Genes in model organisms
  Homo sapiens (human): CBX1
  Mus musculus (house mouse): Cbx1
  Drosophila melanogaster (fruit fly): HP6, HP1b, HP1e
  Caenorhabditis elegans (nematode): hpl-2
  Rattus norvegicus (rat): Cbx1
  Danio rerio (zebrafish): cbx1a, cbx1b

References
  Liu H et al. A method for systematic mapping of protein lysine methylation identifies functions for HP1beta in DNA damage response. Mol Cell 50:723-35 (2013) PMID:23707759
